Reaction: 1-(4-hydroxy-3-methoxyphenyl)-2-(2-methoxyphenoxy)propane-1,3-diol:hydrogen-peroxide oxidoreductase
KEGG reaction R11503

## Equation
1-(4-Hydroxy-3-methoxyphenyl)-2-(2-methoxyphenoxy)propane-1,3-diol + Hydrogen peroxide <=> 4-Hydroxy-3-methoxy-benzaldehyde + o-Methoxyphenol + Glycolaldehyde + H2O

## Compounds
  H2O (C00001, H2O)
  Hydrogen peroxide (C00027, H2O2)
  Glycolaldehyde (C00266, C2H4O2)
  4-Hydroxy-3-methoxy-benzaldehyde (C00755, C8H8O3)
  o-Methoxyphenol (C01502, C7H8O2)
  1-(4-Hydroxy-3-methoxyphenyl)-2-(2-methoxyphenoxy)propane-1,3-diol (C21422, C17H20O6)

## Substrate-product pairs
  4-Hydroxy-3-methoxy-benzaldehyde / 1-(4-Hydroxy-3-methoxyphenyl)-2-(2-methoxyphenoxy)propane-1,3-diol (RC00596)
  o-Methoxyphenol / 1-(4-Hydroxy-3-methoxyphenyl)-2-(2-methoxyphenoxy)propane-1,3-diol (RC03192)

## Enzymes
  versatile peroxidase (EC 1.11.1.16)

## Cross-references
  RHEA: 22399
